SDC2
Organism: Homo sapiens
Protein name: Syndecan-2

Receptors in cell-cell communication lists:
ADGRA2 (Adhesion G protein-coupled receptor A2): listed by CellChatDB v2, CellPhoneDB v5, ConnectomeDB2025, ICELLNET v2, OmniPath ligrecextra; ADGRA signalling; cell-cell contact; Signaling by Syndecan; ligand-receptor; Adhesion GPCR; PMID 31462748, 30477585
PTPRJ (Receptor-type tyrosine-protein phosphatase eta): listed by Baccin 2019 (via LIANA), ConnectomeDB2025, LIANA consensus, NicheNet v2, connectomeDB2020; plasma membrane ligand; inferred from the human pair; PMID 21813734
FGFR4 (Fibroblast growth factor receptor 4): listed by CellPhoneDB v5, ICELLNET v2; ligand-receptor; Growth factor: FGF family; PMID 35922511
EZR (Ezrin): listed by NicheNet v2